GTF2H2 (Homo sapiens): relations recorded in Comparative Toxicogenomics Database

GTF2H2 is affected by Lactic Acid [PMID 30851411]; N(alpha)-methyl-L-tryptophan [PMID 31054353]; Selenium [PMID 19244175]; Vitamin E [PMID 19244175]; aflatoxin B1 [PMID 27153756]; all-trans-retinoic acid [PMID 21934132, 33167477]; arecoline [PMID 17682004]; benzo[a]pyrene [PMID 20498004, 22228805]; benzo[a]pyrene diol epoxide I [PMID 19150397]; bisphenol A [PMID 33221593, 33670352]; bromoacetate [PMID 19753638]; cadmium dichloride [PMID 12160620]; doxorubicin [PMID 29803840]; formaldehyde [PMID 23649840]; myristicin [PMID 24792648]; sodium arsenite [PMID 12760830]; uranium atom [PMID 15672453]; urethane [PMID 28818685].